7alpha-hydroxysteroid dehydrogenase
Rhea reaction RHEA:19409

Enzyme classification: EC 1.1.1.159, 7alpha-hydroxysteroid dehydrogenase
Equation: cholate + NAD(+) = 3alpha,12alpha-dihydroxy-7-oxo-5beta-cholanate + NADH + H(+)
Left side:
- cholate: CHEBI:29747; formula C24H39O5, charge -1; SMILES C[C@H](CCC(=O)[O-])[C@H]1CC[C@H]2[C@@H]3[C@H](O)C[C@@H]4C[C@H](O)CC[C@]4(C)[C@H]3C[C@H](O)[C@]12C
- NAD(+) [NAD(1−)]: CHEBI:57540; formula C21H26N7O14P2, charge -1; SMILES NC(=O)c1ccc[n+]([C@@H]2O[C@H](COP(=O)([O-])OP(=O)([O-])OC[C@H]3O[C@@H](n4cnc5c(N)ncnc54)[C@H](O)[C@@H]3O)[C@@H](O)[C@H]2O)c1
Right side:
- 3alpha,12alpha-dihydroxy-7-oxo-5beta-cholanate [3α,12α-dihydroxy-7-oxo-5β-cholanate]: CHEBI:11893; formula C24H37O5, charge -1; SMILES C[C@H](CCC(=O)[O-])[C@H]1CC[C@H]2[C@@H]3C(=O)C[C@@H]4C[C@H](O)CC[C@]4(C)[C@H]3C[C@H](O)[C@]12C
- NADH [NADH(2−)]: CHEBI:57945; formula C21H27N7O14P2, charge -2; SMILES NC(=O)C1=CN([C@@H]2O[C@H](COP(=O)([O-])OP(=O)([O-])OC[C@H]3O[C@@H](n4cnc5c(N)ncnc54)[C@H](O)[C@@H]3O)[C@@H](O)[C@H]2O)C=CC1
- H(+) [hydron]: CHEBI:15378; formula H, charge 1; SMILES [H+]
Reaction SMILES (left to right): [H][C@@]12C[C@H](O)CC[C@]1(C)[C@@]1([H])C[C@H](O)[C@@]3(C)[C@@]([H])(CC[C@]3([H])[C@H](C)CCC(=O)[O-])[C@]1([H])[C@H](O)C2.NC(=O)C1=CC=C[N+]([C@@H]2O[C@H](COP(=O)([O-])OP(=O)([O-])OC[C@H]3O[C@@H](N4C=NC5=C4N=CN=C5N)[C@H](O)[C@@H]3O)[C@@H](O)[C@H]2O)=C1>>[H][C@]12CC(=O)[C@@]3([H])[C@]4([H])CC[C@]([H])([C@H](C)CCC(=O)[O-])[C@@]4(C)[C@@H](O)C[C@]3([H])[C@@]1(C)CC[C@@H](O)C2.NC(=O)C1=CN([C@@H]2O[C@H](COP(=O)([O-])OP(=O)([O-])OC[C@H]3O[C@@H](N4C=NC5=C4N=CN=C5N)[C@H](O)[C@@H]3O)[C@@H](O)[C@H]2O)C=CC1.[H+]
Status: approved, chemically balanced.
Gene Ontology function: GO:0008709 cholate 7-alpha-dehydrogenase (NAD+) activity
Cross-references: EcoCyc 7-ALPHA-HYDROXYSTEROID-DEH-RXN; MetaCyc 7-ALPHA-HYDROXYSTEROID-DEH-RXN; KEGG R02792

Enzymes curated in Swiss-Prot (7 proteins, 7 organisms):
- Bacteroides fragilis (strain ATCC 25285 / DSM 2151 / CCUG 4856 / JCM 11019 / LMG 10263 / NCTC 9343 / Onslow / VPI 2553 / EN-2): hdhA, 7alpha-hydroxysteroid dehydrogenase (Q5LA59; physiological direction left-to-right; experimental; PMID:14756531)
- Escherichia coli (strain K12): hdhA, 7alpha-hydroxysteroid dehydrogenase (P0AET8; physiological direction left-to-right; experimental; PMID:2007545, PMID:9722677)
- Homo sapiens (Human): HSD17B10, 3-hydroxyacyl-CoA dehydrogenase type-2 (Q99714; physiological direction left-to-right; experimental; PMID:12917011)
- Bos taurus (Bovine): HSD17B10, 3-hydroxyacyl-CoA dehydrogenase type-2 (O02691; physiological direction left-to-right; by similarity)
- Escherichia coli O157:H7: hdhA, 7alpha-hydroxysteroid dehydrogenase (P0AET9; physiological direction left-to-right; by similarity)
- Mus musculus (Mouse): Hsd17b10, 3-hydroxyacyl-CoA dehydrogenase type-2 (O08756; physiological direction left-to-right; by similarity)
- Rattus norvegicus (Rat): Hsd17b10, 3-hydroxyacyl-CoA dehydrogenase type-2 (O70351; physiological direction left-to-right; by similarity)

Literature: PMID:14756531, PMID:2007545
